References for The Disulfide Bond Oxidoreductase B (DsbB) Family (TC 5.A.2)
============================================================

Borsetti, F., F. Francia, R.J. Turner, and D. Zannoni. (2007). The thiol:disulfide oxidoreductase DsbB mediates the oxidizing effects of the toxic metalloid tellurite (TeO32-) on the plasma membrane redox system of the facultative phototroph Rhodobacter capsulatus. J. Bacteriol. 189: 851-859.
Collet, J.-F. and J.C.A. Bardwell. (2002). Oxidative protein folding in bacteria. Mol. Microbiol. 44: 1-8.
Debarbieux, L. and J. Beckwith. (2000). On the functional interchangeability, oxidant versus reductant, of members of the thioredoxin superfamily. J. Bacteriol. 182: 723-727.
Grauschopf, U., A. Fritz, and R. Glockshuber. (2003). Mechanism of the electron transfer catalyst DsbB from Escherichia coli. EMBO J. 22: 3503-3513.
Grimshaw, J.P., C.U. Stirnimann, M.S. Brozzo, G. Malojcic, M.G. Grütter, G. Capitani, and R. Glockshuber. (2008). DsbL and DsbI form a specific dithiol oxidase system for periplasmic arylsulfate sulfotransferase in uropathogenic Escherichia coli. J. Mol. Biol. 380: 667-680.
Inaba, K., Murakami, S., Suzuki, M., Nakagawa, A., Yamashita, E., Okada, K., and Ito, K. (2006). Crystal structure of the DsbB-DsbA complex reveals a mechanism of disulfide bond generation. Cell 127: 789-801.
Ito, K. and K. Inaba. (2008). The disulfide bond formation (Dsb) system. Curr. Opin. Struct. Biol. 18: 450-458.
Ito, K., K. Kinoshita, A. Tomizawa, Y. Morikawa-Inomata, F. Inaba, Y. Fujita, K. Tabata, and N. Shibakawa. (2008). The effect of subchronic administration of 7-(4-fluorobenzyloxy)-2,3-dimethyl-1-{[(1S,2S)-2-methylcyclopropyl]methyl}-1H-pyrrolo[2,3-d]pyridazine (CS-526), a novel acid pump antagonist, on gastric acid secretion and gastrin levels in rats. J Pharmacol Exp Ther 326: 163-170.
Kadokura H., M. Bader, H. Tian, J.C. Bardwell, and J. Beckwith. (2000). Roles of a conserved arginine residue of DsbB in linking protein disulfide-bond-formation pathway to the respiratory chain of Escherichia coli. Proc. Natl. Acad. Sci. USA 97: 10884-10889.
Kimball, R.A., L. Martin, and M.H. Saier, Jr. (2003). Reversing transmembrane electron flow: The DsbD and DsbB protein families. J. Mol. Microbiol. Biotechnol. 5: 133-149.
Kobayashi T., Y. Takahashi, and K. Ito. (2001). Identification of a segment of DsbB essential for its respiration-coupled oxidation. Mol. Microbiol. 39: 158-165.
Zhou, Y., T. Cierpicki, R.H. Jimenez, S.M. Lukasik, J.F. Ellena, D.S. Cafiso, H. Kadokura, J. Beckwith, and J.H. Bushweller. (2008). NMR solution structure of the integral membrane enzyme DsbB: functional insights into DsbB-catalyzed disulfide bond formation. Mol. Cell 31: 896-908.